Possible Homo sapiens genes, matched automatically to the figure's text: ITGA1, ITGA10, ITGA11, ITGA2, ITGA2B, ITGA3, ITGA4, ITGA5, ITGA6, ITGA7, ITGA8, ITGA9, ITGAD, ITGAE, ITGAL, ITGAM, ITGAV, ITGAX, ITGB1, ITGB2, ITGB3, ITGB4, ITGB5, ITGB6, ITGB7, ITGB8, ITGBL1, FZD4, NMUR1, LPAR3, LGR6, MRGPRX3, MRGPRX4, GPR151, OXER1, GPRC6A, MRGPRX1, VN1R17P, GPR166P, GRM1, GRM2, GRM3, GRM4, GRM5, GRM6, GRM7, GRM8, CASR, GABBR1, GABBR2, GPR156, GPR158, GPR179, GPRC5A, GPRC5B, GPRC5C, GPRC5D, ARHGAP1, MTG1, ACTA1, ACTA2, ACTB, ACTC1, ACTG1, ACTG2, ADCY1, ADCY2, ADCY3, ADCY4, ADCY5, ADCY6, ADCY7, ADCY8, ADCY9, ADCY10

Caption: A model summarizing the different pathways putatively regulated by the SmRho1 isoforms is shown in Fig 9. In this model, SmRho1.1 and SmRho1.2 would impact on different pathways of cytoskeleton organization via interaction respectively with SmHDAC8 and SmDia. A) Schematic model showing proteins involving in cytoskeletal events in S. mansoni adult worms and schistosomula. We propose the existence of two signaling pathways in the parasite involving the two SmRho1 isoforms. Various extracellular stimuli trigger the activation of RhoGEFs that catalyze the exchange of GDP for GTP to activate SmRho1.1 and SmRho1.2. Activated SmRho1.1 and SmRho1.2 bind to SmHDAC8 and SmDia respectively that transmit Rho mediated signals to downstream target proteins which will regulate actin polymerization. Proteins encircled in grey (RhoGEF and RhoGAP) are absent from the SmRho1 interactome. (B) An overview of SmRho1-interacting proteins.
Paper: Histone deacetylase 8 interacts with the GTPase SmRho1 in Schistosoma mansoni. Lucile Pagliazzo, et al. PLoS Negl Trop Dis. 2021 Nov;15(11):e0009503. PMC8670706, F9
Pathway figure: Signaling pathways involving SmHDAC8 and SmRho1 isoforms in cytoskeleton organization based on the human RhoA Signaling Pathway
